EC 1.2.1.90: glyceraldehyde-3-phosphate dehydrogenase [NAD(P)(+)]

Reaction catalysed:
- D-glyceraldehyde 3-phosphate + NADP(+) + H2O = (2R)-3-phosphoglycerate + NADPH + 2 H(+)
- D-glyceraldehyde 3-phosphate + NAD(+) + H2O = (2R)-3-phosphoglycerate + NADH + 2 H(+)
Other names: GAPN; non-phosphorylating glyceraldehyde-3-phosphate dehydrogenase
Comments:
- The enzyme is part of the modified Embden-Meyerhof-Parnas pathway of the archaeon Thermoproteus tenax (cf. EC 1.2.1.9).
Class: Oxidoreductases (EC 1.-.-.-) > Acting on the aldehyde or oxo group of donors (EC 1.2.-.-) > With NAD(+) or NADP(+) as acceptor (EC 1.2.1.-)
Rhea reactions: D-glyceraldehyde 3-phosphate + NADP(+) + H2O = (2R)-3-phosphoglycerate + NADPH + 2 H(+) (RHEA:14669); D-glyceraldehyde 3-phosphate + NAD(+) + H2O = (2R)-3-phosphoglycerate + NADH + 2 H(+) (RHEA:42760)

Swiss-Prot proteins (2 in 2 organisms):
- Saccharolobus solfataricus (strain ATCC 35092 / DSM 1617 / JCM 11322 / P2) (Sulfolobus solfataricus): gapN-3 (Q97U30)
- Thermoproteus tenax: gapN (O57693)
